# LRPAP1, low density lipoprotein receptor-related protein associated protein 1 (Macaca mulatta)

Lipid-related gene in the LIPID MAPS Proteome Database (LMP014328). Gene ID 699677. UniProt F7DRI7.

Alternate names: low density lipoprotein receptor-related protein associated protein 1;
Map Location: chromosome:1
GO function: heparin binding (IEA)
GO process: extracellular negative regulation of signal transduction (IEA); negative regulation of beta-amyloid clearance (IEA); negative regulation of protein binding (IEA); negative regulation of very-low-density lipoprotein particle clearance (IEA)
GO component: endoplasmic reticulum (IEA); extracellular region (IEA); plasma membrane (IEA)
Domains: Alpha-2-macroglobulin RAP, C-terminal; Alpha-2-macroglobulin receptor-associated protein, domain 1